Hematophagy and inhibition of platelet aggregation
Platelet aggregation Inhibitors from Hametophagous Animals. Ivo M. B. Francischetti. Toxicon. ;56(7):1130-1144. PMC2888830, F4

Hematophagy and inhibition of platelet aggregation. Platelets adhere to collagen at sites of vascular injury through vWF, GPIb and specific receptors collagen receptors GPVI and integrin α2β1. This event is accompanied by release of secondary mediators (e.g., ADP, epinephrine and serotonin) and generation of TXA2. During this process, thrombin may be produced through exposure of tissue factor. These agonists activate the signaling pathway, culminating with activation of integrin αIIbβ3, which binds fibrinogen (, ). The target for each family of inhibitor is indicated by a number. The target for PAF phosphorylcholine hydrolase is not shown. The name of each inhibitor is shown beside each picture exemplifying a different hematophagous animal found in different genus and/or species. Epi, epinephrine; 5HT, serotonin.
